argD
Escherichia coli K-12 MG1655, RegulonDB 14.5

Location: 3488960-3490180, reverse strand
Promoter sequences: the transcription start is the capital letter

Genes in order:
1. argD (b3359): N-acetylornithine aminotransferase / N-succinyldiaminopimelate aminotransferase

Transcription units:
- argD, from promoter argDp (sigma70), start -41 from argD, sequence tttcctgcatcgctgatttctgattgccatttagtgattttttatgcatattttgtggttAtaatttcacatttgtttatg; repressed by ArgR-L-arginine, PhoP-phosphorylated. Unrated evidence, PMID 6357954, 32211022.
